MNXR160099: O antigen group O:6 14 flippase

Reaction: Periplasmic O antigen group O:6 14 repeat unit on undecaprenyl diphosphate carrier (MNXM1094391) [side 1] = Periplasmic O antigen group O:6 14 repeat unit on undecaprenyl diphosphate carrier (MNXM1094391) [side 2]
Mass and charge balanced. Transport between compartments.
Compounds:
- Periplasmic O antigen group O:6 14 repeat unit on undecaprenyl diphosphate carrier (MNXM1094391; biggM:udcpdglcnac_b1_3_man_a1_2_man_a1_2_man)

The same reaction in each source database:
- BiGG OA6_14F (O antigen group O:6 14 flippase): Periplasmic O antigen group O:6 14 repeat unit on undecaprenyl diphosphate carrier [periplasm] = Periplasmic O antigen group O:6 14 repeat unit on undecaprenyl diphosphate carrier [cytosol]
